High Ratio of the Plasma miR-96/miR-99b Correlated With Poor Prognosis in Patients With Metastatic Colorectal Cancer
The High Ratio of the Plasma miR-96/miR-99b Correlated With Poor Prognosis in Patients With Metastatic Colorectal Cancer. Yi Chen, et al. Front Mol Biosci. 2021;8:799060. PMC8762210, F11

Important modules in PPI network of mTOR signaling pathway (A) module one, (B) module two, (C) module three, (D) module four. Green circles represent miR-96 target genes, blue circles represent miR-99b target genes, the common target genes are in red.

Automatic matches of the figure's words to Homo sapiens gene names (unchecked): WNT10A, ATP6V1C2, ATP6V1E1, ATP6V1H, ATP6V1G2, ATP6V1C1, ATP6V1G3, ATP6V1E2, ATP6V1A, KRAS, IGF1R, RHEB, PTEN, MTOR, RHOA, PIK3CB, GRB2, MAPK1, SGK1, PIK3CA, RPTOR, RICTOR, PDPK1, IRS1
